# VEGFA
Type: peptide

Targets:
1. fms related receptor tyrosine kinase 1 [FLT1] (non-selective; human)
2. kinase insert domain receptor [KDR] (agonist; pKd 8.0; human; PMID 31023826)
3. kinase insert domain receptor [KDR] (agonist; pKd 9.6; human; PMID 31023826)
4. kinase insert domain receptor [KDR] (non-selective; human)